Organism: Escherichia coli K-12 MG1655
Source: RegulonDB 14.5
Location: 1203024-1208545, forward strand
Promoter sequences: the transcription start is the capital letter

Genes in order:
1. ymfT (b1146): e14 prophage; putative DNA-binding transcriptional regulator YmfT
2. ymfL (b1147): e14 prophage; uncharacterized protein YmfL
3. ymfM (b1148): e14 prophage; cell division inhibitor YmfM
4. ymfN (b1149): e14 prophage; chimeric replication protein/phage terminase YmfN
5. ymfR (b1150): e14 prophage; IPR020297 domain-containing protein YmfR
6. beeE (b1151): e14 prophage; protein BeeE
7. jayE (b1152): e14 prophage; putative protein JayE
8. ymfQ (b1153): e14 prophage; DUF2313 domain-containing protein YmfQ
9. ycfK (b1154): e14 prophage; protein StfP
10. tfaP (b1155): e14 prophage; putative tail fiber assembly protein TfaP

Transcription units:
- ymfT, ymfL, ymfM, ymfN, ymfR, beeE, jayE, ymfQ, ycfK, tfaP. Weak evidence.

Operon: ymfTLMNR-beeE-jayE-ymfQ-ycfK-tfaP
